Regulon: NorR regulon
Organism: Shewanella frigidimarina NCIMB 400
Source: RegPrecise 3
Regulator type: Transcription factor
Regulation mode: activator (repressor)
Size: 4 genes in 3 operons
Method: comparative genomics reconstruction; positions are relative to the first gene's start codon
Biological process: Nitrosative stress response
Effector: Nitric oxide
Regulator family: Fis
Regulator locus tag: Sfri_3254
Regulog: NorR - Shewanellaceae

Regulated operons:
- norB. Sites: CGCTGTCATTTCGACATTA at -181 (score 4.7); AATAGTCTTATTGACACAT at -162 (score 4.7); ATGTGTCAATAAGACTATT at -138 (score 4.7). Genes: norB (Sfri_3253): Nitric-oxide reductase (EC 1.7.99.7), quinol-dependent.
- norV-norW. Sites: CAAAGTCATAATGACACCC at -195 (score 4.8); GATAGTCATAAAGACATAG at -176 (score 4.4); AATTGTTATAATGACACCC at -152 (score 4.9). Genes: norV (Sfri_1583): Anaerobic nitric oxide reductase flavorubredoxin; norW (Sfri_1582): Nitric oxide reductase FlRd-NAD(+) reductase (EC 1.18.1.-).
- norR. Sites: TGTTGTTATATTCACACTT at -58 (score 4.4); ACTTGTCATAATGACATCA at -43 (score 5). Genes: norR (Sfri_3254): anaerobic nitric oxide reductase transcription regulator, Fis family.
